Ortholog: vesicle-associated membrane protein 72
KEGG ortholog K08511
Symbol: ATVAMP72

## Functional classification
* KEGG Orthology (KO) > Brite Hierarchies > Protein families: genetic information processing > Membrane trafficking
* Membrane trafficking > SNARE > VAMP, Ykt6, Sec22 (R) > VAMP

## Genes in model organisms
* Arabidopsis thaliana (thale cress): VAMP721, VAMP726, VAMP725, VAMP723, SAR1, VAMP728, VAMP727, VAMP724

## References
* Uemura T et al. The longin domain regulates subcellular targeting of VAMP7 in Arabidopsis thaliana. FEBS Lett 579:2842-6 (2005) doi:10.1016/j.febslet.2005.04.022
